A KEGG ortholog group

The ortholog described above: gap junction epsilon-1 protein
KEGG ortholog K22039
Symbol: GJE1, CX23

## Genes in model organisms
Homo sapiens (human): GJE1
Rattus norvegicus (rat): Gje1
